7,8-dihydroneopterin triphosphate biosynthesis in Bacillus thuringiensis subsp. konkukian (strain 97-27)

Class: Cofactor biosynthesis

Sub-pathway: 7,8-dihydroneopterin triphosphate from GTP
Step 1 of 1: GTP cyclohydrolase 1, gene folE (BT9727_1393), UniProt Q6HL44, EC 3.5.4.16
  GTP + H2O = 7,8-dihydroneopterin 3'-triphosphate + formate + H(+) [RHEA:17473]
  Evidence for the pathway: by sequence model
